# L-type amino acid transporter 1
Class: transporter
Family: SLC7 family
Genes: human SLC7A5; mouse Slc7a5; rat Slc7a5

Ligands:
1. KYT-0353 (inhibitor, inhibition, selective; human; PMID 19900191)